Organism: Acinetobacter venetianus (strain ATCC 31012 / DSM 23050 / BCRC 14357 / CCUG 45561 / CIP 110063 / KCTC 2702 / LMG 19082 / RAG-1)

Sub-pathway: D-glyceraldehyde 3-phosphate and glycerone phosphate from D-glucose
Step 2 of 4: Glucose-6-phosphate isomerase, gene pgi, UniProt Q9RMC1, EC 5.3.1.9
  alpha-D-glucose 6-phosphate = beta-D-fructose 6-phosphate [RHEA:11816]
  Location: Cytoplasm
  Function: Catalyzes the reversible isomerization of glucose-6-phosphate to fructose-6-phosphate.
  Evidence for the pathway: by sequence model

Pathway: glycolysis (carbohydrate degradation) in Acinetobacter venetianus (strain ATCC 31012 / DSM 23050 / BCRC 14357 / CCUG 45561 / CIP 110063 / KCTC 2702 / LMG 19082 / RAG-1).
